glucokinase (EC 2.7.1.2): catalytic mechanism

Human glucokinase is a cytoplasmic enzyme that uses ATP to phosphorylate glucose imported into the cell to glucose 6-phosphate in glycolysis. It is classified as a glucokinase (EC 2.7.1.2) rather than a hexokinase (EC 2.7.1.1) on the basis of its substrate specificity: the enzyme shows much greater activity with glucose than with either mannose or galactose, and no activity with fructose. It is located in hepatacytes and pancreatic beta cells and important in maintaining the cells' glucose homeostasis.
Reference protein: Hexokinase-4, GCK (P35557) of Homo sapiens (Human)
Reaction: ATP(4-) (CHEBI:30616) + D-glucopyranose (CHEBI:4167) => ADP(3-) (CHEBI:456216) + hydron (CHEBI:15378) + D-glucopyranose 6-phosphate(2-) (CHEBI:61548)

Mechanism proposal 1 (rating 3 of 3): Asp 100 acts as a general base to remove a proton from the O6 hydroxyl group of glucose, which can then attack the gamma phosphorous of ATP. Simultaneously, Lys 169 acts as an acid catalyst, protonating the gamma phosphate's O3. There is then subsequent proton transfer from Asp205 to Lys169 so that the enzyme is ready for another round of catalysis.
Step 1. Asp205 deprotonates the 6' OH of glucose, increasing its nucleophilicity to then attack the gamma phosphate on ATP. Lys 169 protonates the gamma phosphate concomitantly.
Step 2. Proton transfer from Asp205 to Lys169 via the gamma phosphate non-bridging O.
Chemical components: overall product formed, bimolecular nucleophilic substitution, native state of enzyme regenerated, proton relay, overall reactant used, proton transfer
References: Crystal Structures of Escherichia coli ATP-Dependent Glucokinase and Its Complex with Glucose (PMID:15466045); Lys169 of human glucokinase is a determinant for glucose phosphorylation: implication for the atomic mechanism of glucokinase catalysis. (PMID:19617908); The active conformation of human glucokinase is not altered by allosteric activators. (PMID:22101819)

Catalytic residues:
- Asp205 (Asp205 in PDB 3idh chain A, CATH 3.30.420.40): metal ligand, proton acceptor, proton donor
- Lys169 (Lys169 in PDB 3idh chain A, CATH 3.30.420.40): proton acceptor, proton donor
